MNXR160232: Phosphatidate phosphatase (22:6(4Z,7Z,10Z,13Z,16Z,19Z)/16:1(9Z))

Reaction: 1,2-Diacyl-sn-glycerol(22:6(4Z,7Z,10Z,13Z,16Z,19Z)/16:1(9Z)) (MNXM1091578) + phosphate (MNXM9) = 1-4,7,10,13,16,19-docosahexaenoyl-2-9-hexadecenoyl-sn-glycerol-3-phosphate (MNXM1093585) + H2O (WATER)
Not balanced or not checked.
Compounds:
- 1,2-Diacyl-sn-glycerol(22:6(4Z,7Z,10Z,13Z,16Z,19Z)/16:1(9Z)) (MNXM1091578; biggM:12dgr226n31619Z)
- phosphate (MNXM9; chebi:43474), HO4P, charge -2, SMILES [H]OP(=O)([O-])[O-]
- 1-4,7,10,13,16,19-docosahexaenoyl-2-9-hexadecenoyl-sn-glycerol-3-phosphate (MNXM1093585; biggM:pa226n31619Z)
- H2O (WATER; mnx:WATER), H2O, charge 0, SMILES [H]O[H]

The same reaction in each source database:
- BiGG PAPA_DHA_HDE_c (Phosphatidate phosphatase (22:6(4Z,7Z,10Z,13Z,16Z,19Z)/16:1(9Z))): Phosphate + 1,2-Diacyl-sn-glycerol(22:6(4Z,7Z,10Z,13Z,16Z,19Z)/16:1(9Z)) = H2O H2O + 1-4,7,10,13,16,19-docosahexaenoyl-2-9-hexadecenoyl-sn-glycerol-3-phosphate
